MNXR159053: Beta-ketoacyl CoA thiolase (18:4 3-oxo-(6Z,9Z,12Z,15Z))

Reaction: 3-oxo-(6Z,9Z,12Z,15Z)-octadecatetraenoyl-CoA (MNXM1091896) + CoA (MNXM727276) = (4Z,7Z,10Z,13Z)-hexadecatetraenoyl-CoA (MNXM1093115) + acetyl-CoA (MNXM1104266)
Not balanced or not checked.

The same reaction in each source database:
- BiGG KAT184_3OXO6Z9Z12Z15Z_x (Beta-ketoacyl CoA thiolase (18:4 3-oxo-(6Z,9Z,12Z,15Z))): Acetyl-CoA + (4Z,7Z,10Z,13Z)-hexadecatetraenoyl-CoA = Coenzyme A + 3-oxo-(6Z,9Z,12Z,15Z)-octadecatetraenoyl-CoA
